Curated chemical-gene interactions, Comparative Toxicogenomics Database
Organism: organism not stated

The compound results in decreased activity of protein:
- SLC18A2 (PMID 10332097)

Compound: Tetrabenazine (MeSH D013747)
